Reaction: pseudouridine-5'-phosphate phosphohydrolase
KEGG reaction R11180

Equation
Pseudouridine 5'-phosphate + H2O <=> Pseudouridine + Orthophosphate

Compounds
* H2O (C00001, H2O)
* Orthophosphate (C00009, H3PO4)
* Pseudouridine 5'-phosphate (C01168, C9H13N2O9P)
* Pseudouridine (C02067, C9H12N2O6)

Substrate-product pairs
* Pseudouridine 5'-phosphate / Pseudouridine (RC00017)

Enzymes
* pseudouridine 5'-phosphatase (EC 3.1.3.96)

Orthologs
* pseudouridine 5'-phosphatase (PUDP, HDHD1, K17623): human PUDP; budding yeast YKL033W-A
